Pathway: NAD(+) biosynthesis
Organism: Xanthomonas oryzae pv. oryzae (strain KACC10331 / KXO85)

Class: Cofactor biosynthesis

Sub-pathway: quinolinate from L-kynurenine
Step 1 of 3: Kynurenine 3-monooxygenase, gene kmo (XOO2429), UniProt Q5H038, EC 1.14.13.9
  L-kynurenine + NADPH + O2 + H(+) = 3-hydroxy-L-kynurenine + NADP(+) + H2O [RHEA:20545]
  Cofactors: FAD
  Function: Catalyzes the hydroxylation of L-kynurenine (L-Kyn) to form 3-hydroxy-L-kynurenine (L-3OHKyn). Required for synthesis of quinolinic acid.
  Evidence for the pathway: by sequence model
Step 2 of 3: Kynureninase, gene kynU (XOO2428), UniProt Q5H039, EC 3.7.1.3
  L-kynurenine + H2O = anthranilate + L-alanine + H(+) [RHEA:16813]
  3-hydroxy-L-kynurenine + H2O = 3-hydroxyanthranilate + L-alanine + H(+) [RHEA:25143]
  Cofactors: pyridoxal 5'-phosphate
  Evidence for the pathway: by sequence model
Step 3 of 3: 3-hydroxyanthranilate 3,4-dioxygenase, gene nbaC (XOO2424), UniProt Q5H043, EC 1.13.11.6
  3-hydroxyanthranilate + O2 = (2Z,4Z)-2-amino-3-carboxymuconate 6-semialdehyde [RHEA:17953]
  Cofactors: Fe(2+)
  Function: Catalyzes the oxidative ring opening of 3-hydroxyanthranilate to 2-amino-3-carboxymuconate semialdehyde, which spontaneously cyclizes to quinolinate.
  Evidence for the pathway: by sequence model
